# TPP regulon

Organism: Roseiflexus castenholzii DSM 13941
Source: RegPrecise 3
Regulator type: RNA regulatory element
Size: 10 genes in 3 operons
Method: comparative genomics reconstruction; positions are relative to the first gene's start codon

Regulated operons:
Operon tenA-Rcas_1430
  Element: CAGTGTTCCGTAGGG... at -241 (score 55.8)
  tenA (Rcas_1431): Thiaminase II (EC 3.5.99.2)
  Rcas_1430: hypothetical protein
Operon COG0011-thiX-thiY-thiZ
  Element: AGGGGAGCCAGGTGA... at -157 (score 58.1)
  COG0011 (Rcas_0665): Cytoplasmic thiamin-binding component of thiamin ABC transporter, COG0011 family
  thiX (Rcas_0666): Hydroxymethylpyrimidine ABC transporter, transmembrane component
  thiY (Rcas_0667): Hydroxymethylpyrimidine ABC transporter, substrate-binding component
  thiZ (Rcas_0668): Hydroxymethylpyrimidine ABC transporter, ATPase component
Operon thiE-thiM-thiW-ecfAA
  Element: GGCGCCACTGGGGGA... at -180 (score 71.7)
  thiE (Rcas_4121): Thiamin-phosphate pyrophosphorylase (EC 2.5.1.3)
  thiM (Rcas_4122): Hydroxyethylthiazole kinase (EC 2.7.1.50)
  thiW (Rcas_4123): Substrate-specific component ThiW of predicted thiazole ECF transporter
  ecfAA (Rcas_4124): ATPase component of general energizing module of ECF transporters / ATPase component of general energizing module of ECF transporters

Biological process: Thiamine biosynthesis
Effector: Thiamine pyrophosphate
Regulator family: RF00059
Regulog: TPP - Chloroflexia
